OptFlux repository model iYali4: Fatty acid biosynthesis
Organism: Yarrowia lipolytica CLIB122
16 reactions and 9 genes.

1. acetyl-Coa carboxylase (108), EC 6.4.1.2
   ATP_C10H16N5O13P3 + acetyl-CoA_C23H38N7O17P3S + bicarbonate_CHO3 => H+_p+1 + phosphate_H3O4P + ADP_C10H15N5O10P2 + malonyl-CoA_C24H38N7O19P3S  (mitochondrion)
   Genes: YALI0C11407g

2. malonyl-CoA-ACP transacylase (721), EC 2.3.1.39
   ACP1 + malonyl-CoA_C24H38N7O19P3S <=> coenzyme A_C21H36N7O16P3S + carboxyacetyl-ACP_C3H3O3SR  (mitochondrion)
   Genes: (YALI0F30679g and YALI0A19096g and YALI0C19624g and YALI0D14850g) or (YALI0D24629g and YALI0F29975g and YALI0E18590g)

3. acetyl-CoA ACP transacylase (99), EC 2.3.1.38
   acetyl-CoA_C23H38N7O17P3S + ACP1 <=> coenzyme A_C21H36N7O16P3S + acetyl-ACP_C2H3OSR  (mitochondrion)
   Genes: (YALI0F30679g and YALI0A19096g and YALI0C19624g and YALI0D14850g) or (YALI0D24629g and YALI0F29975g and YALI0E18590g)

4. B-ketoacyl-ACP synthase (acetoacetyl-ACP) (2142)
   H+_p+1 + acetyl-ACP_C2H3OSR + carboxyacetyl-ACP_C3H3O3SR => carbon dioxide_CO2 + ACP1 + acetoacetyl-ACP  (mitochondrion)
   Genes: YALI0F30679g and YALI0D14850g

5. 3-oxoacyl-ACP reductase (3-hydroxybutanoyl-ACP) (2145)
   H+_p+1 + NADPH_C21H30N7O17P3 + acetoacetyl-ACP => NADP(+)_C21H28N7O17P3 + 3-hydroxybutanoyl-ACP  (mitochondrion)
   Genes: YALI0F29975g

6. 3-hydroxyacyl-thioester dehydratase (trans-but-2-enoyl-ACP) (2148)
   3-hydroxybutanoyl-ACP <=> H2O_H2O + trans-but-2-enoyl-ACP  (mitochondrion)
   Genes: YALI0A19096g

7. enoyl-ACP reductase (butanoyl-ACP) (2151)
   H+_p+1 + NADPH_C21H30N7O17P3 + trans-but-2-enoyl-ACP => NADP(+)_C21H28N7O17P3 + butanoyl-ACP  (mitochondrion)
   Genes: YALI0C19624g

8. B-ketoacyl-ACP synthase (3-oxo-hexanoyl-ACP) (2143)
   H+_p+1 + carboxyacetyl-ACP_C3H3O3SR + butanoyl-ACP => carbon dioxide_CO2 + ACP1 + 3-oxo-hexanoyl-ACP  (mitochondrion)
   Genes: YALI0F30679g and YALI0D14850g

9. 3-oxoacyl-ACP reductase (3-hydroxyhexanoyl-ACP) (2146)
   H+_p+1 + NADPH_C21H30N7O17P3 + 3-oxo-hexanoyl-ACP => NADP(+)_C21H28N7O17P3 + 3-hydroxyhexanoyl-ACP  (mitochondrion)
   Genes: YALI0F29975g

10. 3-hydroxyacyl-thioester dehydratase (trans-hex-2-enoyl-ACP) (2149)
   3-hydroxyhexanoyl-ACP <=> H2O_H2O + trans-hex-2-enoyl-ACP  (mitochondrion)
   Genes: YALI0A19096g

11. enoyl-ACP reductase (hexanoyl-ACP) (2152)
   H+_p+1 + NADPH_C21H30N7O17P3 + trans-hex-2-enoyl-ACP => NADP(+)_C21H28N7O17P3 + hexanoyl-ACP  (mitochondrion)
   Genes: YALI0C19624g

12. B-ketoacyl-ACP synthase (3-oxo-octanoyl-ACP) (2144)
   H+_p+1 + carboxyacetyl-ACP_C3H3O3SR + hexanoyl-ACP => carbon dioxide_CO2 + ACP1 + 3-oxo-octanoyl-ACP  (mitochondrion)
   Genes: YALI0F30679g and YALI0D14850g

13. 3-oxoacyl-ACP reductase (3-hydroxyoctanoyl-ACP) (2147)
   H+_p+1 + NADPH_C21H30N7O17P3 + 3-oxo-octanoyl-ACP => NADP(+)_C21H28N7O17P3 + 3-hydroxyoctanoyl-ACP  (mitochondrion)
   Genes: YALI0F29975g

14. 3-hydroxyacyl-thioester dehydratase (trans-oct-2-enoyl-ACP) (2150)
   3-hydroxyoctanoyl-ACP <=> H2O_H2O + trans-oct-2-enoyl-ACP  (mitochondrion)
   Genes: YALI0A19096g

15. enoyl-ACP reductase (octanoyl-ACP) (2153)
   H+_p+1 + NADPH_C21H30N7O17P3 + trans-oct-2-enoyl-ACP => NADP(+)_C21H28N7O17P3 + octanoyl-ACP_C8H15OSR  (mitochondrion)
   Genes: YALI0C19624g

16. acetyl-CoA carboxylase (109), EC 6.4.1.2
   acetyl-CoA_C23H38N7O17P3S + ATP_C10H16N5O13P3 + bicarbonate_CHO3 => H+_p+1 + phosphate_H3O4P + ADP_C10H15N5O10P2 + malonyl-CoA_C24H38N7O19P3S  (cytoplasm)
   Genes: YALI0C11407g and YALI0E30591g

Genes: YALI0F30679g, YALI0A19096g, YALI0C19624g, YALI0D14850g, YALI0D24629g, YALI0F29975g, YALI0E18590g, YALI0C11407g, YALI0E30591g